2-Phosphinomethylmalate (cpd17933) in ModelSEED biochemistry

formula C5H6O7P, charge -3; SMILES O=C([O-])CC(O)(C[PH](=O)[O-])C(=O)[O-]; InChIKey ZKRDXWTUWPUWEG-UHFFFAOYSA-K

Synonyms: 2-(hydroxyphosphonoylmethyl)butanedioate; 2-(phosphonoylmethyl)malate; 2-Phosphinomethylmalic acid; 2-hydroxy-2-{[oxido(oxo)-lambda(5)-phosphanyl]methyl}butanedioate; phosphinomethylmalate

KEGG C17947; MetaCyc CPD-11742; ChEBI 91181

Formed in:
- H2O + Acetyl-CoA + (Hydroxyphosphinyl)pyruvate <=> CoA + H+ + 2-Phosphinomethylmalate (rxn13965, EC 2.3.3.18)
- 4-(Hydroxyphosphinyl)-2-oxobutyric acid => 2-Phosphinomethylmalate (rxn15843)
Consumed in:
- 2-Phosphinomethylmalate <=> phosphinomethylisomalate (rxn21143, EC 4.2.1.166)
- 2-Phosphinomethylmalate <=> H2O + 2-(phosphinatomethylidene)butanedioate (rxn43931)